Ortholog: transmembrane protease serine 11F
KEGG ortholog K09752
Symbol: TMPRSS11F
EC: 3.4.21.-

Functional classification:
* KEGG Orthology (KO) > Brite Hierarchies > Protein families: metabolism > Peptidases and inhibitors
* Peptidases and inhibitors > Serine peptidases > Family S1: chymotrypsin family

Genes in model organisms:
* Homo sapiens (human): TMPRSS11F
* Mus musculus (house mouse): Tmprss11f
* Rattus norvegicus (rat): Tmprss11f

References:
* Guipponi M et al. An integrated genetic and functional analysis of the role of type II transmembrane serine proteases (TMPRSSs) in hearing loss. Hum Mutat 29:130-41 (2008) doi:10.1002/humu.20617
